IPO13-RAN complex
Homo sapiens, CORUM

The import receptor IPO13 binds its substrates ribosomal protein L5, the RBM8 protein, MGN, the NF-YB protein as well as the SUMO-conjugating enzyme hUBC9 only in the absence of RanGTP, i.e. in the cytoplasm, and releases them upon interaction with RanGTP which should happen in the nucleus where the RanGTP concentration is predicted to be high. IPO13 also shows export activity towards the translation initiation factor eIF1A.

Synonyms: RANBP13-RanGTP complex
Functions: nucleus; cytoplasm; protein import into nucleus; protein export from nucleus
Cell line: HeLa cells
Purification: affinity chromatography technology
Reference: PMID 11447110

Subunits (2):
- IPO13 (importin 13): Importin-13
- RAN (RAN, member RAS oncogene family): GTP-binding nuclear protein Ran
